Organism: Homo sapiens

Receptors in cell-cell communication lists:
1. CD93 (Complement component C1q receptor): listed by Baccin 2019 (via LIANA), CellTalkDB, Cellinker (via LIANA), ConnectomeDB2025, EMBRACE (via LIANA), ICELLNET v2, LIANA consensus, LRdb, NicheNet v2, OmniPath ligrecextra, Ramilowski 2015, connectomeDB2020, iTALK; Innate immune; secreted ligand; literature supported; PMID 9476117
2. CSPG4 (Chondroitin sulfate proteoglycan 4): listed by Baccin 2019 (via LIANA), CellTalkDB, Cellinker (via LIANA), EMBRACE (via LIANA), ICELLNET v2, LRdb, NicheNet v2, OmniPath ligrecextra, Ramilowski 2015, connectomeDB2020, iTALK; Innate immune: Complement; secreted ligand; literature supported; PMID 9013976
3. CR1 (Complement receptor type 1): listed by CellTalkDB, Cellinker (via LIANA), ConnectomeDB2025, LIANA consensus, LRdb, NicheNet v2, OmniPath ligrecextra, Ramilowski 2015, iTALK; literature supported; PMID 10528211
4. CD33 (Myeloid cell surface antigen CD33): listed by ConnectomeDB2025, ICELLNET v2, LIANA consensus, NicheNet v2, connectomeDB2020; Innate immune; secreted ligand; PMID 28325905
5. CR1L (Complement component receptor 1-like protein): listed by Baccin 2019 (via LIANA), EMBRACE (via LIANA)
6. ADCY5 (Adenylate cyclase type 5): listed by ConnectomeDB2025; PMID 32894219
7. ADGRB1 (Adhesion G protein-coupled receptor B1): listed by ConnectomeDB2025; PMID 32894219
8. CD44 (CD44 antigen): listed by ConnectomeDB2025; PMID 32894219
9. DDR1 (Epithelial discoidin domain-containing receptor 1): listed by ConnectomeDB2025; PMID 29559654
10. GPR62 (G protein-coupled receptor 62): listed by ConnectomeDB2025; PMID 32894219
11. LAIR1 (Leukocyte-associated immunoglobulin-like receptor 1): listed by ConnectomeDB2025; PMID 28325905
12. LRP1 (Prolow-density lipoprotein receptor-related protein 1): listed by ConnectomeDB2025; PMID 11560994
13. MET (Hepatocyte growth factor receptor): listed by ConnectomeDB2025; PMID 32894219

Ligand: C1QA
Protein name: Complement C1q subcomponent subunit A